Biosynthesis of FR901464 in Pseudomonas sp. 2663

Organism: Pseudomonas sp. 2663 (NCBI taxon 764483)
Biosynthetic class: NRPS, Type I; PKS
Locus: HM047288.1, positions 11932-92515
Annotation: completeness unknown, quality questionable.

Compounds
- FR901464: C27H41NO8, 507.2832 Da; SMILES CC(OC(C)=O)\C=C/C(=O)NC1CC(C)C(C\C=C(/C)\C=C\C2OC(C)(O)CC3(CO3)C2O)OC1C; bioactivity: cytotoxic; database ids npatlas:NPA015806, pubchem:10553647

Assembly line
Module Unk01 on fr9D (NRPS type1): adenylation selecting threonine

Genes, in cluster order
- fr9A (ADH01482.1): transcriptional regulator
- fr9B (ADH01483.1): acyltransferase. predicted role: biosynthetic; domain order PKS_AT
- fr9C (ADH01484.1): putative type-I PKS. predicted role: biosynthetic; domain order FkbH - PKS_PP - PKS_KS(Trans-AT-KS) - Trans-AT_docking - PKS_KR - PKS_PP - PKS_KS(Trans-AT-KS) - PP-binding - PKS_PP - PKS_KS(Trans-AT-KS) - PKS_PP - Condensation_LCL
- fr9D (ADH01485.1): putative mixed polyketide synthase/non-ribosomal peptide synthetase. predicted role: biosynthetic; domain order Condensation_Starter - AMP-binding - PP-binding - PKS_KS(Trans-AT-KS)
- fr9E (ADH01486.1): polyketide synthase. predicted role: biosynthetic, additional; domain order PKS_DH2 - PKS_KR - cMT
- fr9F (ADH01487.1): polyketide synthase. predicted role: biosynthetic, additional; domain order ACP - PKS_ER - PKS_KS(Trans-AT-KS) - Trans-AT_docking - PKS_DH2 - PS - PKS_KR - ACP - PKS_KS(Trans-AT-KS) - PKS_DHt - PKS_DH2 - PKS_KR - cMT - PP-binding - PKS_KS(Trans-AT-KS) - Trans-AT_docking
- fr9G (ADH01488.1): polyketide synthase. predicted role: biosynthetic; domain order PKS_DH2 - PKS_KR - PKS_PP - PKS_KS(Trans-AT-KS) - Trans-AT_docking - PKS_KR - Trans-AT_docking - PKS_KR - PP-binding
- fr9H (ADH01489.1): type I polyketide synthase. predicted role: biosynthetic; domain order PKS_KS(Trans-AT-KS) - PKS_DHt - ECH - ACP_beta - ACP_beta - ACP_beta - PKS_KS(Trans-AT-KS) - Trans-AT_docking
- fr9I (ADH01490.1): type I polyketide synthase. predicted role: biosynthetic; domain order PKS_KR - PKS_PP - PP-binding - PKS_KS(Trans-AT-KS) - Trans-AT_docking - PKS_DH2 - PS - PP-binding - PKS_KS(Trans-AT-KS) - Trans-AT_docking
- fr9J (ADH01491.1): malonyl CoA-acyl carrier protein transacylase. predicted role: biosynthetic; domain order PKS_AT
- fr9K (ADH01492.1): putative hydroxymethylglutaryl-coenzyme A synthase. predicted role: biosynthetic, additional
- fr9L (ADH01493.1): probable enoyl-CoA hydratase. predicted role: biosynthetic, additional; domain order ECH
- fr9M (ADH01494.1): acyl carrier protein. predicted role: biosynthetic, additional; domain order PP-binding
- fr9N (ADH01495.1): beta-ketoacyl synthase. predicted role: biosynthetic; domain order PKS_KS(Trans-AT-KS)
- fr9O (ADH01496.1): malonyl CoA-acyl carrier protein transacylase. predicted role: biosynthetic; domain order PKS_AT
- fr9P (ADH01497.1): dioxygenase. predicted role: biosynthetic, additional; domain order TauD
- fr9Q (ADH01498.1): hypothetical protein
- fr9R (ADH01499.1): cytochrome P450. predicted role: biosynthetic, additional; domains p450
- fr9S (ADH01500.1): acetyltransferase
- fr9T (ADH01501.1): diguanylate cyclase. predicted role: biosynthetic, additional

References: PMID 21291275